Relations of Homo sapiens A3GALT2 in Comparative Toxicogenomics Database, through Pathway Commons

A3GALT2 is affected by Resveratrol [PMID 23557933]; ozone [PMID 35430440]; paracetamol [PMID 22230336, 33387578].